# Orphenadrine Drug Action (SMP0058808, PW059735)

Organism: Homo sapiens
Category: Metabolite Pathway / Drug Action

## Description
Orphenadrine is a first-generation ethanolamine H1-antihistamine. H1-antihistamines interfere with the agonist action of histamine at the H1 receptor and are administered to attenuate inflammatory process in order to treat conditions such as allergic rhinitis, allergic conjunctivitis, and urticaria. Reducing the activity of the NF-κB immune response transcription factor through the phospholipase C and the phosphatidylinositol (PIP2) signalling pathways also decreases antigen presentation and the expression of pro-inflammatory cytokines, cell adhesion molecules, and chemotactic factors. Furthermore, lowering calcium ion concentration leads to increased mast cell stability which reduces further histamine release. First-generation antihistamines readily cross the blood-brain barrier and cause sedation and other adverse central nervous system (CNS) effects (e.g. nervousness and insomnia). Second-generation antihistamines are more selective for H1-receptors of the peripheral nervous system (PNS) and do not cross the blood-brain barrier. Consequently, these newer drugs elicit fewer adverse drug reactions. Structurally, orphenadrine is similar to diphenhydramine. As a "dirty drug", orphenadrine acts on various receptors in the CNS. Orphenadrine can antagonize H1 receptors, NMDA receptors, and non-selectively antagonize muscarinic acetylcholine receptors (hence its use as an anticholinergic). It also blocks the HERG potassium channel along with Nav1.7, Nav1.8, and Nav1.9 sodium channels, and is a norepinephrine and dopamine reuptake inhibitor. Orphenadrine acts as an anticholinergic to treat muscle pain and relax skeletal muscle, though its use is reducing as better drugs are developed for motor control management with fewer off-target effects. By acting as a muscarinic antagonist, it can be used as an adjunct symptomatic treatment for parkinsonism and to relieve discomfort or pain from muscle spasm. In parkinsonism, there is reduced CNS dopamine - this dopamine deficiency in the striatum increases the stimulating effects of the cholinergic system, which often presents as hyperkinesia, tremor, and muscle rigidity. This excess stimulation is counteracted by the anticholinergic effect of orphenadrine. It may have a relaxing effect on skeletal muscle spasms and it has a mood elevating effect, though exact mechanisms for these effects are currently unclear (i.e. it is known to be due to a combination of neurotransmitter modulation, but the exact molecular signalling is not yet elucidated). It is metabolized in the liver.

## Proteins
Gβ (GNB1, P62873); Protein kinase C beta type (PRKCB, P05771); Inositol 1,4,5-trisphosphate receptor type 1 (ITPR1, Q14643); Guanine nucleotide-binding protein G(q) subunit alpha (GNAQ, P50148); 1-phosphatidylinositol 4,5-bisphosphate phosphodiesterase beta-1 (PLCB1, Q9NQ66); Gγ (GNG2, P59768); Nuclear factor NF-kappa-B p105 subunit (NFKB1, P19838); Histamine H1 receptor (HRH1, P35367)

## Metabolites
1,2-diacyl-sn-glycerol; Calcium; Guanosine diphosphate; Guanosine triphosphate; Histamine; Inositol 1,4,5-trisphosphate; Orphenadrine; Water; phosphatidylinositol 4,5-bisphosphate

## Reactions and transport
1. Transport: Calcium [Endoplasmic Reticulum] => Calcium [Cytoplasm]; transporter: Inositol 1,4,5-trisphosphate receptor type 1 (ITPR1)
2. Histamine H1 receptor (Homo sapiens)_Gαq (Homo sapiens)_Guanosine diphosphate_Gβγ (Homo sapiens) (HRH1, GNAQ, GNB1, GNG2) => Histamine_Histamine H1 receptor (Homo sapiens) (HRH1) + Guanosine triphosphate_Gαq (Homo sapiens) (GNAQ) + Gβγ (GNB1, GNG2); in Cell Membrane
3. Water + phosphatidylinositol 4,5-bisphosphate => 1,2-diacyl-sn-glycerol + Inositol 1,4,5-trisphosphate; enzyme: 1-phosphatidylinositol 4,5-bisphosphate phosphodiesterase beta-1 (PLCB1); in Cell Membrane

## Regulation
[Guanosine triphosphate:Gαq] activates (+) Phospholipase C, beta 1
Histamine activates (+) [Histamine H1 receptor:Gαq:Guanosine diphosphate:Gβγ]
1,2-Diacyl-sn-glycerol activates (+) protein kinase C beta
Inositol 1,4,5-trisphosphate activates (+) Inositol 1,4,5-trisphosphate receptor type 1 (ITPR1)
protein kinase C beta activates (+) Nuclear factor NF-kappa-B p105 subunit (NFKB1)
Calcium activates (+) protein kinase C beta
Orphenadrine inhibits (-) [Histamine:Histamine H1 receptor]

## Linked pathways
Mast Cells Release Histamine via Histamine

## References
PMID 22035879, PMID 7913608, PMID 2174351, PMID 12804486, PMID 17965852, PMID 3353357, PMID 2578597, PMID 10344632, PMID 19217209, PMID 11118617, PMID 10760467, PMID 9628581, PMID 27108799, PMID 3095147